One subsystem of OptFlux repository model iAC560, a genome-scale metabolic model of Leishmania major strain Friedlin: 33 reactions.

1. 5mtrypta nuclear transport
   5 Methoxytryptamine [cytosol] ⇌ 5 Methoxytryptamine [nucleus]

2. AHDT nuclear transport
   2 Amino 4 hydroxy 6 erythro 1 2 3 trihydroxypropyl dihydropteridine triphosphate [cytosol] ⇌ 2 Amino 4 hydroxy 6 erythro 1 2 3 trihydroxypropyl dihydropteridine triphosphate [nucleus]

3. CDP nuclear transport
   CDP [cytosol] ⇌ CDP [nucleus]

4. CH4 nuclear transport
   Methane [cytosol] ⇌ Methane [nucleus]

5. CMP transport, diffusion, nucleus
   CMP [cytosol] ⇌ CMP [nucleus]

6. ctp transport
   CTP [cytosol] ⇌ CTP [nucleus]

7. DADP nuclear transport
   dADP [cytosol] ⇌ dADP [nucleus]

8. DATP nuclear transport
   dATP [cytosol] ⇌ dATP [nucleus]

9. DCTP nuclear transport
   dCTP [cytosol] ⇌ dCTP [nucleus]

10. DGTP nuclear transport
   dGTP [cytosol] ⇌ dGTP [nucleus]

11. DHNPT nuclear transport
   2 Amino 4 hydroxy 6 D erythro 1 2 3 trihydroxypropyl 7 8 dihydropteridine [cytosol] ⇌ 2 Amino 4 hydroxy 6 D erythro 1 2 3 trihydroxypropyl 7 8 dihydropteridine [nucleus]

12. dIDP nuclear transport
   dIDP [cytosol] ⇌ dIDP [nucleus]

13. DITP nuclear transport
   dITP [cytosol] ⇌ dITP [nucleus]

14. DTDP nuclear transport
   dTDP [cytosol] ⇌ dTDP [nucleus]

15. DTTP nuclear transport
   dTTP [cytosol] ⇌ dTTP [nucleus]

16. dUMP nuclear transport
   dUMP [cytosol] ⇌ dUMP [nucleus]

17. GLN nuclear transport
   L Glutamine [cytosol] ⇌ L Glutamine [nucleus]

18. glutamate nuclear transport via proton symport
   L Glutamate [cytosol] + H [cytosol] ⇌ L Glutamate [nucleus] + H [nucleus]

19. GTP nuclear transport
   GTP [cytosol] ⇌ GTP [nucleus]

20. H2O transport, nucleus
   H2O [nucleus] ⇌ H2O [cytosol]

21. IDP nuclear transport
   IDP [cytosol] ⇌ IDP [nucleus]

22. ITP nuclear transport
   ITP [cytosol] ⇌ ITP [nucleus]

23. MALE nuclear transport
   Maleate [cytosol] ⇌ Maleate [nucleus]

24. MALM nuclear transport
   Maleamate [cytosol] ⇌ Maleamate [nucleus]

25. phosphate nuclear transport via proton symport
   H [cytosol] + Phosphate [cytosol] ⇌ H [nucleus] + Phosphate [nucleus]

26. PPI nuclear transport
   Diphosphate [cytosol] ⇌ Diphosphate [nucleus]

27. RIB nuclear transport
   D Ribose [cytosol] ⇌ D Ribose [nucleus]

28. SRTN nuclear transport
   Serotonin [cytosol] ⇌ Serotonin [nucleus]

29. TRPDOX nuclear transport
   Oxidized tryparedoxin [cytosol] ⇌ Oxidized tryparedoxin [nucleus]

30. TRPDRD nuclear transport
   Reduced tryparedoxin [cytosol] ⇌ Reduced tryparedoxin [nucleus]

31. udp transport
   UDP [cytosol] ⇌ UDP [nucleus]

32. URA nuclear transport
   Uracil [cytosol] ⇌ Uracil [nucleus]

33. URI nuclear transport
   Uridine [cytosol] ⇌ Uridine [nucleus]

Subsystem: *Transport, Nuclear